Dihydrodipicolinate (cpd02120) in ModelSEED biochemistry

formula C7H5NO4, charge -2, mass 167.0; SMILES O=C([O-])C1=N[C@H](C(=O)[O-])CC=C1; InChIKey UWOCFOFVIBZJGH-YFKPBYRVSA-L

Synonyms: (2S)-2,3-dihydropyridine-2,6-dicarboxylate; (S)-2,3-dihydrodipicolinate; (S)-2,3-Dihydropyridine-2,6-dicarboxylate; (S)-2,3-dihydropyridine-2,6-dicarboxylate; 2,3-Dihydrodipicolinate; 2,3-di-H-dipicolinate; 2-3-Dihydrodipicolinate; Dihydrodipicolinic acid

KEGG C03340; MetaCyc 2-3-DIHYDRODIPICOLINATE; ChEBI 30620; BiGG 23dhdp

Formed in:
- Pyruvate + L-Aspartate4-semialdehyde => 2 H2O + H+ + Dihydrodipicolinate (rxn01644, EC 4.2.1.52)
- NAD + tetrahydrodipicolinate <=> NADH + H+ + Dihydrodipicolinate (rxn02928, EC 1.3.1.26)
- NADP + tetrahydrodipicolinate <=> NADPH + H+ + Dihydrodipicolinate (rxn02929, EC 1.3.1.26)
- NADP + delta1-Piperideine-6-L-carboxylate => NADPH + H+ + Dihydrodipicolinate (rxn11223)
- tetrahydrodipicolinate + NAD-P-OR-NOP <=> H+ + Dihydrodipicolinate + NADH-P-OR-NOP (rxn19543, EC 1.3.1.26)
- Pyruvate + Asparatate Semialdehyde <=> 2 H2O + Dihydrodipicolinate (rxn33984, EC 4.2.1.52)
- (4S)-4-hydroxy-2,3,4,5-tetrahydro-(2S)-dipicolinate <=> H2O + Dihydrodipicolinate (rxn37731, EC 4.2.1.-)
Consumed in:
- NAD + Dihydrodipicolinate <=> NADH + H+ + Dipicolinate (rxn10061)
- Dihydrodipicolinate => Pyruvate + L-Aspartate4-semialdehyde (rxn30653)
- NADP + Dihydrodipicolinate <=> NADPH + H+ + Dipicolinate (rxn52402)